MNXR186370: mycothiol:mycothiol-mycoredoxin disulfide mycothiol transferase

Reaction: S-mycothiol-L-cysteine residue + mycothiol = an [L-cysteine desulfurase] + mycothione
Mass and charge balanced.

The same reaction in each source database:
- ModelSEED rxn45572 (mycothiol:mycothiol-mycoredoxin disulfide mycothiol transferase): Mycothiol + Mycothiol-mycoredoxin-mixed-disulfides = Mycothione + L-Cysteine-Desulfurases
